MNXR205091: reaction in the MetaNetX namespace

Reaction: (7Z)-octadec-7-enoyl-CoA (MNXM1554406) + sn-glycerol 3-phosphate (MNXM66) = 1-Acylglycerol-3P-7-Octade (MNXM1560505) + 4 H(+) (MNXM1) + CoA (MNXM727276)
Mass and charge balanced.

The same reaction in each source database:
- VMH HMR_0504: Glycerol 3-phosphate + 7Z-Octadecenoyl Coenzyme A => Coenzyme A + 1-Acylglycerol-3P-7-Octade
